Valine, Leucine, and Isoleucine Metabolism in Escherichia coli O157:H7 str. EDL933
Subsystem of iZ_1308, a genome-scale metabolic model of Escherichia coli O157:H7 str. EDL933. It holds 16 reactions and 15 genes.

reaction | equation | compartment | EC | gene rule | PMID
Dihydroxy-acid dehydratase (2,3-dihydroxy-3-methylbutanoate) | (R)-2,3-Dihydroxy-3-methylbutanoate → 3-Methyl-2-oxobutanoate + H2O | cytosol | 4.2.1.9 | ilvD | -
2-isopropylmalate synthase | 3-Methyl-2-oxobutanoate + Acetyl-CoA + H2O → 3-Carboxy-3-hydroxy-4-methylpentanoate + CoA + H+ | cytosol | 2.3.3.13 | leuA | -
2-isopropylmalate hydratase | 2-Isopropylmaleate + H2O ⇌ 3-Carboxy-3-hydroxy-4-methylpentanoate | cytosol | 4.2.1.33 | leuD and leuC | -
Valine transaminase | 2-Oxoglutarate + L-Valine ⇌ 3-Methyl-2-oxobutanoate + L-Glutamate | cytosol | 2.6.1.42, 2.6.1.6 | ilvE | -
Valine-pyruvate aminotransferase | 3-Methyl-2-oxobutanoate + L-Alanine ⇌ Pyruvate + L-Valine | cytosol | 2.6.1.66 | avtA | -
2-aceto-2-hydroxybutanoate synthase | 2-Oxobutanoate + H+ + Pyruvate → (S)-2-Aceto-2-hydroxybutanoate + CO2 | cytosol | 2.2.1.6 | (ilvN and ilvB) or (ilvI and ilvH) | -
Ketol-acid reductoisomerase (2-Acetolactate) | (S)-2-Aceto-2-hydroxybutanoate + H+ + NADPH ⇌ (R)-2,3-Dihydroxy-3-methylpentanoate + NADP+ | cytosol | 1.1.1.86 | ilvC | -
Dihydroxy-acid dehydratase (2,3-dihydroxy-3-methylpentanoate) | (R)-2,3-Dihydroxy-3-methylpentanoate → (S)-3-Methyl-2-oxopentanoate + H2O | cytosol | 4.2.1.9 | ilvD | -
Isoleucine transaminase | 2-Oxoglutarate + L-Isoleucine ⇌ (S)-3-Methyl-2-oxopentanoate + L-Glutamate | cytosol | 2.6.1.42 | ilvE | -
Leucine transaminase (irreversible) | 4-Methyl-2-oxopentanoate + L-Glutamate → 2-Oxoglutarate + L-Leucine | cytosol | 2.6.1.42, 2.6.1.6, 2.6.1.67 | ilvE or tyrB | -
Acetolactate synthase | H+ + 2 Pyruvate → (S)-2-Acetolactate + CO2 | cytosol | 2.2.1.6 | (ilvN and ilvB) or (ilvI and ilvH) | -
Ketol-acid reductoisomerase (2,3-dihydroxy-3-methylbutanoate) | (R)-2,3-Dihydroxy-3-methylbutanoate + NADP+ ⇌ (S)-2-Acetolactate + H+ + NADPH | cytosol | 1.1.1.86, 1.1.1.383 | ilvC | -
3-isopropylmalate dehydrogenase | 3-Carboxy-2-hydroxy-4-methylpentanoate + NAD+ → 3-Carboxy-4-methyl-2-oxopentanoate + H+ + NADH | cytosol | 1.1.1.85 | leuB | -
2-Oxo-4-methyl-3-carboxypentanoate decarboxylation | 3-Carboxy-4-methyl-2-oxopentanoate + H+ → 4-Methyl-2-oxopentanoate + CO2 | cytosol | 1.1.1.85 | none (spontaneous) | -
3-isopropylmalate dehydratase | 3-Carboxy-2-hydroxy-4-methylpentanoate ⇌ 2-Isopropylmaleate + H2O | cytosol | 4.2.1.33 | leuD and leuC | -
L-threonine deaminase | L-Threonine → 2-Oxobutanoate + Ammonium | cytosol | 4.3.1.19 | tdcB or ilvA | -